CHCHD5: pathway-derived functional interactions
Reactome functional interaction network. Organism: Homo sapiens.

- CHCHD5 is acted on by [catalysis] CHCHD4, GFER.